Jasmonate metabolic pathway
Basic Helix-Loop-Helix Transcription Factors JASMONATE-ASSOCIATED MYC2-LIKE1 (JAM1), JAM2, and JAM3 Are Negative Regulators of Jasmonate Responses in Arabidopsis. Yuko Sasaki-Sekimoto, et al. Plant Physiol. 2013 Sep;163(1):291-304. PMC3762649, F1

Jasmonate metabolic pathway. Abbreviations not defined in the text are as follows: LOX, lipoxygenase; AOC, allene oxide cyclase; OPR3, reductase3; OPCL1, 3-oxo-2-[2′-pentenyl]-cyclopentane-1-octanoic acid (OPC-8:0) CoA ligase; CYP94B3, -12-hydroxylase; JMT, carboxyl methyltransferase; LA, linolenic acid; 12-HSO4-, 12-hydroxyjasmonic acid sulfate; 12-OGlc-JA, glucoside.
